Class: G protein-coupled receptor

Members:
- NPBW1 receptor: NPBWR1 (neuropeptides B and W receptor 1)
- NPBW2 receptor: NPBWR2 (neuropeptides B and W receptor 2)

Target family: Neuropeptide W/neuropeptide B receptors